NAD(P)HX repair pathway(GONEW)
GO-CAM causal activity model. Organism: Schizosaccharomyces pombe.
Gene products: mug182, nnr2

Activities:
1. NAD(P)HX epimerase activity, enabled by mug182 [biological aspect of ancestor, evidence: GO_REF:0000033, GO_REF:0000116]
   (R)-NADPHX(4-) (located in cytosol) => (S)-NADPHX(4-) (located in cytosol) [GO_REF:0000033, GO_REF:0000116]
   occurs in: cytosol [PMID 16823372]
   part of: metabolite repair [GO_REF:0000024]
   provides input for step 2 (nnr2 ATP-dependent NAD(P)H-hydrate dehydratase activity) [biological aspect of ancestor, evidence: GO_REF:0000033, GO_REF:0000116]
2. ATP-dependent NAD(P)H-hydrate dehydratase activity, enabled by nnr2 [biological aspect of ancestor, evidence: GO_REF:0000033, GO_REF:0000116]
   (S)-NADPHX(4-) (located in cytosol) => NADPH(4-) (located in cytosol) [GO_REF:0000033, GO_REF:0000116]
   occurs in: cytosol [PMID 16823372]
   part of: metabolite repair [GO_REF:0000033]
3. NAD(P)HX epimerase activity, enabled by mug182 [biological aspect of ancestor, evidence: GO_REF:0000033, GO_REF:0000116]
   (R)-NADHX(2-) (located in cytosol) => (S)-NADHX(2-) (located in cytosol) [GO_REF:0000033, GO_REF:0000116]
   occurs in: cytosol [PMID 16823372]
   part of: metabolite repair [GO_REF:0000024]
   provides input for step 4 (nnr2 ATP-dependent NAD(P)H-hydrate dehydratase activity) [biological aspect of ancestor, evidence: GO_REF:0000033, GO_REF:0000116]
4. ATP-dependent NAD(P)H-hydrate dehydratase activity, enabled by nnr2 [biological aspect of ancestor, evidence: GO_REF:0000033, GO_REF:0000116]
   (S)-NADHX(2-) (located in cytosol) => NADH(2-) (located in cytosol) [GO_REF:0000033, GO_REF:0000116]
   occurs in: cytosol [PMID 16823372]
   part of: metabolite repair [GO_REF:0000033]